Pathway: chorismate biosynthesis
Organism: Thermoanaerobacter sp. (strain X514)

Class: Metabolic intermediate biosynthesis

Sub-pathway: chorismate from D-erythrose 4-phosphate and phosphoenolpyruvate
Step 2 of 7: 3-dehydroquinate synthase, gene aroB (Teth514_1423), UniProt B0K0I7, EC 4.2.3.4
  7-phospho-2-dehydro-3-deoxy-D-arabino-heptonate = 3-dehydroquinate + phosphate [RHEA:21968]
  Cofactors: Co(2+), Zn(2+), NAD(+)
  Location: Cytoplasm
  Evidence for the pathway: by sequence model
Step 3 of 7: 3-dehydroquinate dehydratase, gene aroQ (Teth514_1521), UniProt B0K0T3, EC 4.2.1.10
  3-dehydroquinate = 3-dehydroshikimate + H2O [RHEA:21096]
  Function: Catalyzes a trans-dehydration via an enolate intermediate.
  Evidence for the pathway: by sequence model
Step 5 of 7: Shikimate kinase, gene aroK (Teth514_1517), UniProt B0K0S9, EC 2.7.1.71
  shikimate + ATP = 3-phosphoshikimate + ADP + H(+) [RHEA:13121]
  Cofactors: Mg(2+)
  Location: Cytoplasm
  Evidence for the pathway: by sequence model
Step 6 of 7: 3-phosphoshikimate 1-carboxyvinyltransferase, gene aroA (Teth514_1427), UniProt B0K0J1, EC 2.5.1.19
  3-phosphoshikimate + phosphoenolpyruvate => 5-O-(1-carboxyvinyl)-3-phosphoshikimate + phosphate [RHEA:21256]
  Location: Cytoplasm
  Function: Catalyzes the transfer of the enolpyruvyl moiety of phosphoenolpyruvate (PEP) to the 5-hydroxyl of shikimate-3-phosphate (S3P) to produce enolpyruvyl shikimate-3-phosphate and inorganic phosphate.
  Evidence for the pathway: by sequence model
Step 7 of 7: Chorismate synthase, gene aroC (Teth514_2055), UniProt B0K3V6, EC 4.2.3.5
  5-O-(1-carboxyvinyl)-3-phosphoshikimate = chorismate + phosphate [RHEA:21020]
  Cofactors: FMNH2
  Function: Catalyzes the anti-1,4-elimination of the C-3 phosphate and the C-6 proR hydrogen from 5-enolpyruvylshikimate-3-phosphate (EPSP) to yield chorismate, which is the branch point compound that serves as the starting substrate for the three terminal pathways of aromatic amino acid biosynthesis. This reaction introduces a second double bond into the aromatic ring system.
  Evidence for the pathway: by sequence model
